Kluyveromyces_marxianus-GEM: Butanoate metabolism
Organism: Kluyveromyces marxianus
3 reactions and 4 genes.

1. (R,R)-Butane-2,3-diol:NAD+ oxidoreductase, EC 1.1.1.4
   (R,R)-2,3-butanediol + NAD <-> (R)-acetoin + H+ + NADH  (cytoplasm)
   Genes: BDH1 or BDH2

2. (R)-Acetoin:NAD+ oxidoreductase, EC 1.1.1.303
   (R)-acetoin + NAD <-> diacetyl + H+ + NADH  (cytoplasm)
   Genes: BDH1 or BDH2

3. 2-Acetolactate pyruvate-lyase (carboxylating), EC 2.2.1.6
   2-(alpha-hydroxyethyl)thiamine diphosphate + 2 H+ + pyruvate -> 2-acetyllactic acid + TDP  (mitochondrion)
   Genes: ILV2 or ILV6